Pathway figure: Pathway for branched-chain amino acid synthesis
Paper: Mechanism of De Novo Branched-Chain Amino Acid Synthesis as an Alternative Electron Sink in Hypoxic Aspergillus nidulans Cells  . Motoyuki Shimizu, et al. Appl Environ Microbiol. 2010 Mar;76(5):1507-1515. PMC2832390, F1
Text mining of the figure suggests these Homo sapiens genes: LDHA, LDHB, LDHC, GLUD1, UGDH, H6PD, CRYL1, DECR1, NOC2L, CPSF4

Caption: Pathway for branched-chain amino acid synthesis. AHAS, acetohydroxy acid synthase; AHAIR, acetohydroxy acid isomeroreductase; ALAAT, alanine aminotransferase; DHAD, dihydroxy acid dehydratase, GDH, glutamate dehydrogenase; Nar, nitrate reductase; Nir, nitrite reductase; ThPP, thiamine pyrophosphate.
